Organism: Homo sapiens
Assembly: Heterotetramer

Components:
- TSG101 (Tumor susceptibility gene 101 protein, UniProt Q99816), 1 copy
- VPS37B (Vacuolar protein sorting-associated protein 37B, UniProt Q9H9H4), 1 copy
- UBAP1 (Ubiquitin-associated protein 1, UniProt Q9NZ09), 1 copy
- VPS28 (Vacuolar protein sorting-associated protein 28 homolog, UniProt Q9UK41), 1 copy

Reactome: R-HSA-184398
Evidence: biological system reconstruction evidence based on paralogy evidence used in manual assertion (ECO:0005546)
References: PMID 21757351, PMID 22405001, PMID 32424346, PMID 17145965, PMID 18005716

Complex: ESCRT-I complex, VPS37B-UBAP1 variant
Complex Portal accession: CPX-7201

The ESCRT machinery, consisting of ESCRT-0 (this complex), -I, -II (CPX-2506), -III (CPX-329) and -IV (VPS4A/B complex, CPX-338) has been implicated in membrane scission steps, transforming a single, continuous bilayer into two distinct bilayers, either from within the neck of a vesicle budding away from the cytoplasm or from within a membrane tubule, while segregating cargo throughout the process. Membrane fission processes include: a) the sorting of multivesicular bodies (MVB) in the endocytic pathway; cargoes destined for inclusion into the MVB pathway are covalently modified with ubiquitin, recognized by ubiquitin-binding domains in the early ESCRTs (ESCRT-0, -I, and -II) and sequestered into endosomal microdomains that bud into the endosome as intralumenal vesicles aided by ESCRT-III, b) downregulation of cell-surface receptors, c) repair of plasma membrane wounds, d) abscission of the cellular bridge during cytokineses, d) nuclear envelope sealing by annular fusion and e) budding of virions (especially HIV-1) from the plasma membrane. The ESCRT machinery seems to play an indirect role in the proper functioning of cellular polarity and migration, the miRNA machinery and gene expression regulation. ESCRT-0 binds to and clusters ubiquitinated cargo for delivery into MVBs, and recruits clathrin, ubiquitin ligases, and deubiquitinating enzymes. ESCRT-0 recruits ESCRT-I which engages ESCRT-II to nucleate ESCRT-III polymerization. VPS4A/B complex, also known as ESCRT-IV, disassembles ESCRT-III to recycle its subunits. The ESCRT-III complex facilitates changes in membrane architecture by oligomerizing to form spiral, filament-like tubules, accumulation of which is associated with membrane constriction and fission. Disassembly of ESCRT-III by VPS4A/B may be a required step for fission.

Properties: TSG101, VPS28, and VPS37 form a headpiece region consisting of three pairs of antiparallel helices, one pair from each subunit, spread out in the shape of a fan. There is some evidence of selectivity of pairings of VPS37 and MVB12/UBAP1 family members within ESCRT-I.

Gene Ontology: ESCRT I complex (GO:0000813); endosome membrane (GO:0010008); multivesicular body assembly (GO:0036258); protein transport to vacuole involved in ubiquitin-dependent protein catabolic process via the multivesicular body sorting pathway (GO:0043328); membrane fission (GO:0090148)